Organism: Pseudomonas aeruginosa PAO1
Location: Unknown

Gene Ontology:
Component: outer membrane

Protein: conserved hypothetical protein (PA3819); also called ycfJ